diethyl phthalate (part 7 of 7)
Mus musculus, Comparative Toxicogenomics Database, MeSH C007379

- [diethyl phthalate co-treated with Diethylhexyl Phthalate co-treated with diisononyl phthalate co-treated with Dibutyl Phthalate co-treated with diisobutyl phthalate co-treated with butylbenzyl phthalate] results in increased expression of WNT5B mRNA (PMID 40323316)
- [diethyl phthalate co-treated with Diethylhexyl Phthalate co-treated with diisononyl phthalate co-treated with Dibutyl Phthalate co-treated with diisobutyl phthalate co-treated with butylbenzyl phthalate] results in increased expression of WNT7A mRNA (PMID 40323316)
- [diethyl phthalate co-treated with Diethylhexyl Phthalate co-treated with diisononyl phthalate co-treated with Dibutyl Phthalate co-treated with diisobutyl phthalate co-treated with butylbenzyl phthalate] results in increased expression of WNT8B mRNA (PMID 40323316)
- [diethyl phthalate co-treated with Diethylhexyl Phthalate co-treated with diisononyl phthalate co-treated with Dibutyl Phthalate co-treated with diisobutyl phthalate co-treated with butylbenzyl phthalate] results in increased expression of WNT9A mRNA (PMID 40323316)
- [diethyl phthalate co-treated with Diethylhexyl Phthalate co-treated with diisononyl phthalate co-treated with Dibutyl Phthalate co-treated with diisobutyl phthalate co-treated with butylbenzyl phthalate] results in increased expression of WT1 mRNA (PMID 40323316)
- [diethyl phthalate co-treated with Diethylhexyl Phthalate co-treated with diisononyl phthalate co-treated with Dibutyl Phthalate co-treated with diisobutyl phthalate co-treated with butylbenzyl phthalate] affects the expression of XDH mRNA (PMID 39150890)
- [diethyl phthalate co-treated with Diethylhexyl Phthalate co-treated with diisononyl phthalate co-treated with Dibutyl Phthalate co-treated with diisobutyl phthalate co-treated with butylbenzyl phthalate] affects the expression of ZBTB8B mRNA (PMID 39150890)
- [diethyl phthalate co-treated with Diethylhexyl Phthalate co-treated with diisononyl phthalate co-treated with Dibutyl Phthalate co-treated with diisobutyl phthalate co-treated with butylbenzyl phthalate] affects the expression of ZDHHC23 mRNA (PMID 39150890)
- [diethyl phthalate co-treated with Diethylhexyl Phthalate co-treated with diisononyl phthalate co-treated with Dibutyl Phthalate co-treated with diisobutyl phthalate co-treated with butylbenzyl phthalate] affects the expression of ZFP280B mRNA (PMID 39150890)
- [diethyl phthalate co-treated with Diethylhexyl Phthalate co-treated with diisononyl phthalate co-treated with Dibutyl Phthalate co-treated with diisobutyl phthalate co-treated with butylbenzyl phthalate] affects the expression of ZFP330 mRNA (PMID 39150890)
- [diethyl phthalate co-treated with Diethylhexyl Phthalate co-treated with diisononyl phthalate co-treated with Dibutyl Phthalate co-treated with diisobutyl phthalate co-treated with butylbenzyl phthalate] affects the expression of ZFP467 mRNA (PMID 39150890)
- [diethyl phthalate co-treated with Diethylhexyl Phthalate co-treated with diisononyl phthalate co-treated with Dibutyl Phthalate co-treated with diisobutyl phthalate co-treated with butylbenzyl phthalate] affects the expression of ZFP503 mRNA (PMID 39150890)
- [diethyl phthalate co-treated with Diethylhexyl Phthalate co-treated with diisononyl phthalate co-treated with Dibutyl Phthalate co-treated with diisobutyl phthalate co-treated with butylbenzyl phthalate] affects the expression of ZFP791 mRNA (PMID 39150890)

Effects on cell and tissue processes:
- [diethyl phthalate co-treated with Diethylhexyl Phthalate co-treated with Dibutyl Phthalate co-treated with diisononyl phthalate co-treated with diisobutyl phthalate co-treated with butylbenzyl phthalate] results in decreased androstenedione secretion, in Ovarian Follicle (PMID 28013214)
- [diethyl phthalate co-treated with Diethylhexyl Phthalate co-treated with Dibutyl Phthalate co-treated with diisononyl phthalate co-treated with diisobutyl phthalate co-treated with butylbenzyl phthalate] results in decreased antral ovarian follicle growth, in Ovarian Follicle (PMID 28013214)
- [Diethylhexyl Phthalate co-treated with diisononyl phthalate co-treated with diisobutyl phthalate co-treated with Dibutyl Phthalate co-treated with diethyl phthalate co-treated with butylbenzyl phthalate] affects ATP metabolic process, in Epididymis, Spermatozoa (PMID 33711355)
- [[Diethylhexyl Phthalate co-treated with diisononyl phthalate co-treated with diisobutyl phthalate co-treated with Dibutyl Phthalate co-treated with diethyl phthalate co-treated with butylbenzyl phthalate] affects ATP metabolic process] which results in decreased abundance of Adenosine Triphosphate, in Epididymis, Spermatozoa (PMID 33711355)
- [diethyl phthalate co-treated with Dibutyl Phthalate co-treated with diisobutyl phthalate co-treated with Diethylhexyl Phthalate co-treated with butylbenzyl phthalate co-treated with diisononyl phthalate] results in increased blood vessel development, in Adipose Tissue, White (PMID 37021957)
- [diethyl phthalate co-treated with Dibutyl Phthalate co-treated with diisobutyl phthalate co-treated with Diethylhexyl Phthalate co-treated with butylbenzyl phthalate co-treated with diisononyl phthalate] results in increased blood vessel development, in Adipose Tissue, Brown (PMID 37021957)
- [Diethylhexyl Phthalate co-treated with diisononyl phthalate co-treated with diisobutyl phthalate co-treated with Dibutyl Phthalate co-treated with diethyl phthalate co-treated with butylbenzyl phthalate] results in increased cAMP-dependent protein kinase activity, in Epididymis, Spermatozoa (PMID 33711355)
- [aristolochic acid I affects carboxylic acid metabolic process] which results in increased abundance of diethyl phthalate, in Serum (PMID 39098565)
- [Diethylhexyl Phthalate co-treated with diisononyl phthalate co-treated with diisobutyl phthalate co-treated with Dibutyl Phthalate co-treated with diethyl phthalate co-treated with butylbenzyl phthalate] results in increased cell death, in Epididymis, Spermatozoa (PMID 33711355)
- [bisphenol A co-treated with Diethylhexyl Phthalate co-treated with Dibutyl Phthalate co-treated with butylbenzyl phthalate co-treated with diethyl phthalate co-treated with di-n-octyl phthalate co-treated with diisodecyl phthalate co-treated with diisononyl phthalate] results in decreased cholesterol homeostasis, in Liver (PMID 35739755)
- [Diethylhexyl Phthalate co-treated with diisononyl phthalate co-treated with diisobutyl phthalate co-treated with Dibutyl Phthalate co-treated with diethyl phthalate co-treated with butylbenzyl phthalate] results in decreased embryo development, in Epididymis, Spermatozoa (PMID 33711355)
- [Diethylhexyl Phthalate co-treated with Dibutyl Phthalate co-treated with diethyl phthalate co-treated with diisobutyl phthalate co-treated with butylbenzyl phthalate co-treated with diisononyl phthalate] affects epididymis development, in Epididymis (PMID 30802670)
- [diethyl phthalate co-treated with Diethylhexyl Phthalate co-treated with Dibutyl Phthalate co-treated with diisononyl phthalate co-treated with diisobutyl phthalate co-treated with butylbenzyl phthalate] results in decreased estradiol secretion, in Ovarian Follicle (PMID 28013214)
- [Diethylhexyl Phthalate co-treated with diethyl phthalate co-treated with Dibutyl Phthalate co-treated with butylbenzyl phthalate co-treated with diisononyl phthalate co-treated with diisobutyl phthalate] affects estrogen metabolic process, in Serum (PMID 34597818)
- [[Diethylhexyl Phthalate co-treated with diethyl phthalate co-treated with Dibutyl Phthalate co-treated with butylbenzyl phthalate co-treated with diisononyl phthalate co-treated with diisobutyl phthalate] affects estrogen metabolic process] which results in decreased abundance of Estradiol, in Serum (PMID 34597818)
- [diethyl phthalate co-treated with Diethylhexyl Phthalate co-treated with Dibutyl Phthalate co-treated with diisononyl phthalate co-treated with diisobutyl phthalate co-treated with butylbenzyl phthalate] results in decreased estrone secretion, in Ovarian Follicle (PMID 28013214)
- [Diethylhexyl Phthalate co-treated with diisononyl phthalate co-treated with butylbenzyl phthalate co-treated with Dibutyl Phthalate co-treated with diisobutyl phthalate co-treated with diethyl phthalate] affects estrous cycle, in Genitalia, Female (PMID 36929940)
- [Diethylhexyl Phthalate co-treated with diisononyl phthalate co-treated with diisobutyl phthalate co-treated with Dibutyl Phthalate co-treated with diethyl phthalate co-treated with butylbenzyl phthalate] results in decreased fertilization, in Epididymis, Spermatozoa (PMID 33711355)
- [Diethylhexyl Phthalate co-treated with Dibutyl Phthalate co-treated with diethyl phthalate co-treated with diisobutyl phthalate co-treated with butylbenzyl phthalate co-treated with diisononyl phthalate] results in decreased germ cell development, in Germ Cells (PMID 30802670)
- diethyl phthalate affects glucose metabolic process, in Blood (PMID 32129097)
- [diethyl phthalate affects glucose metabolic process] which results in increased abundance of Glucose, in Blood (PMID 32129097)
- [bisphenol A co-treated with Diethylhexyl Phthalate co-treated with Dibutyl Phthalate co-treated with butylbenzyl phthalate co-treated with diethyl phthalate co-treated with di-n-octyl phthalate co-treated with diisodecyl phthalate co-treated with diisononyl phthalate] results in increased lipid import into cell, in Liver (PMID 35739755)
- [diethyl phthalate co-treated with Diethylhexyl Phthalate co-treated with diisononyl phthalate co-treated with Dibutyl Phthalate co-treated with diisobutyl phthalate co-treated with butylbenzyl phthalate] results in increased macrophage chemotaxis, in Uterus, Macrophages (PMID 40323316)
- [Diethylhexyl Phthalate co-treated with Dibutyl Phthalate co-treated with diethyl phthalate co-treated with diisobutyl phthalate co-treated with butylbenzyl phthalate co-treated with diisononyl phthalate] affects male gonad development, in Testis (PMID 30802670)
- diethyl phthalate results in increased negative regulation of adipose tissue development, in Testis, Epididymis, Adipose Tissue (PMID 37942807)
- [bisphenol A co-treated with Diethylhexyl Phthalate co-treated with Dibutyl Phthalate co-treated with butylbenzyl phthalate co-treated with diethyl phthalate co-treated with di-n-octyl phthalate co-treated with diisodecyl phthalate co-treated with diisononyl phthalate] results in increased negative regulation of cell population proliferation, in Liver, Hepatocytes (PMID 35739755)
- [diethyl phthalate co-treated with Dibutyl Phthalate co-treated with Diethylhexyl Phthalate co-treated with butylbenzyl phthalate co-treated with diisobutyl phthalate co-treated with diisononyl phthalate] results in increased negative regulation of estradiol secretion, in Blood, Serum (PMID 37839492)
- [dimethyl phthalate co-treated with diethyl phthalate co-treated with Dibutyl Phthalate co-treated with butylbenzyl phthalate co-treated with Diethylhexyl Phthalate] results in increased negative regulation of testosterone biosynthetic process, in Leydig Cells, Tumor Cells, Cultured (PMID 35739735)
- [diethyl phthalate co-treated with Dibutyl Phthalate co-treated with Diethylhexyl Phthalate co-treated with butylbenzyl phthalate co-treated with diisobutyl phthalate co-treated with diisononyl phthalate] results in increased negative regulation of testosterone secretion, in Blood, Serum (PMID 37839492)
- [diethyl phthalate co-treated with Dibutyl Phthalate co-treated with diisobutyl phthalate co-treated with Diethylhexyl Phthalate co-treated with butylbenzyl phthalate co-treated with diisononyl phthalate] results in increased negative regulation of testosterone secretion, in Blood, Serum (PMID 39947446)
- [diethyl phthalate co-treated with Diethylhexyl Phthalate co-treated with Dibutyl Phthalate co-treated with diisononyl phthalate co-treated with diisobutyl phthalate co-treated with butylbenzyl phthalate] results in decreased oocyte development, in Ovarian Follicle (PMID 28013214)
- [Diethylhexyl Phthalate co-treated with diethyl phthalate co-treated with Dibutyl Phthalate co-treated with butylbenzyl phthalate co-treated with diisononyl phthalate co-treated with diisobutyl phthalate] affects ovarian follicle development, in Ovarian Follicle (PMID 34597818)
- [diethyl phthalate co-treated with Diethylhexyl Phthalate co-treated with Dibutyl Phthalate co-treated with diisononyl phthalate co-treated with diisobutyl phthalate co-treated with butylbenzyl phthalate] inhibits the reaction [CGA protein results in increased ovulation], in Ovarian Follicle (PMID 33316053)
- [Diethylhexyl Phthalate co-treated with diisononyl phthalate co-treated with diisobutyl phthalate co-treated with Dibutyl Phthalate co-treated with diethyl phthalate co-treated with butylbenzyl phthalate] results in increased peptidyl-tyrosine phosphorylation, in Epididymis, Spermatozoa (PMID 33711355)
- [bisphenol A co-treated with Diethylhexyl Phthalate co-treated with Dibutyl Phthalate co-treated with butylbenzyl phthalate co-treated with diethyl phthalate co-treated with di-n-octyl phthalate co-treated with diisodecyl phthalate co-treated with diisononyl phthalate] results in increased positive regulation of apoptotic process, in Liver (PMID 35739755)
- [bisphenol A co-treated with Diethylhexyl Phthalate co-treated with diethyl phthalate co-treated with diisononyl phthalate co-treated with di-n-octyl phthalate co-treated with Dibutyl Phthalate co-treated with butylbenzyl phthalate co-treated with diisodecyl phthalate] results in increased positive regulation of apoptotic process, in Testis (PMID 37364641)
- [diethyl phthalate co-treated with Diethylhexyl Phthalate co-treated with diisononyl phthalate co-treated with Dibutyl Phthalate co-treated with diisobutyl phthalate co-treated with butylbenzyl phthalate] results in increased positive regulation of apoptotic process, in Ovary (PMID 33511402)
- diethyl phthalate results in increased positive regulation of apoptotic process, in Testis, Epididymis, Adipocytes (PMID 37942807)
- [bisphenol A co-treated with Diethylhexyl Phthalate co-treated with Dibutyl Phthalate co-treated with butylbenzyl phthalate co-treated with diethyl phthalate co-treated with di-n-octyl phthalate co-treated with diisodecyl phthalate co-treated with diisononyl phthalate] results in increased positive regulation of connective tissue replacement involved in inflammatory response wound healing, in Liver (PMID 35739755)
- [diethyl phthalate co-treated with Diethylhexyl Phthalate co-treated with diisononyl phthalate co-treated with Dibutyl Phthalate co-treated with diisobutyl phthalate co-treated with butylbenzyl phthalate] results in increased positive regulation of cytokine production involved in inflammatory response, in Uterus (PMID 40323316)
- [diethyl phthalate co-treated with Diethylhexyl Phthalate co-treated with diisononyl phthalate co-treated with Dibutyl Phthalate co-treated with diisobutyl phthalate co-treated with butylbenzyl phthalate] results in increased positive regulation of epithelial cell proliferation, in Endometrium, Epithelial Cells (PMID 40323316)
- [bisphenol A co-treated with Diethylhexyl Phthalate co-treated with diethyl phthalate co-treated with diisononyl phthalate co-treated with di-n-octyl phthalate co-treated with Dibutyl Phthalate co-treated with butylbenzyl phthalate co-treated with diisodecyl phthalate] results in increased positive regulation of estradiol secretion, in Blood, Serum (PMID 37364641)
- [bisphenol A co-treated with Diethylhexyl Phthalate co-treated with diethyl phthalate co-treated with diisononyl phthalate co-treated with di-n-octyl phthalate co-treated with Dibutyl Phthalate co-treated with butylbenzyl phthalate co-treated with diisodecyl phthalate] results in increased positive regulation of follicle-stimulating hormone secretion, in Blood, Serum (PMID 37364641)
- diethyl phthalate results in increased positive regulation of glutathione biosynthetic process, in Testis, Epididymis, Adipose Tissue (PMID 37942807)
- [diethyl phthalate co-treated with Dibutyl Phthalate co-treated with butylbenzyl phthalate co-treated with diisodecyl phthalate co-treated with bis(2-propylheptyl)phthalate co-treated with bisphenol A co-treated with 3,5,6-trichloro-2-pyridinol co-treated with 3-phenoxybenzoic acid co-treated with Dichlorodiphenyl Dichloroethylene] results in increased positive regulation of locomotion involved in locomotory behavior (PMID 32518293)
- [diethyl phthalate co-treated with Dibutyl Phthalate co-treated with diisobutyl phthalate co-treated with Diethylhexyl Phthalate co-treated with butylbenzyl phthalate co-treated with diisononyl phthalate] results in increased positive regulation of mast cell differentiation, in Adipose Tissue, Brown, Mast Cells (PMID 37021957)
- [diethyl phthalate co-treated with Dibutyl Phthalate co-treated with butylbenzyl phthalate co-treated with diisodecyl phthalate co-treated with bis(2-propylheptyl)phthalate co-treated with bisphenol A co-treated with 3,5,6-trichloro-2-pyridinol co-treated with 3-phenoxybenzoic acid co-treated with Dichlorodiphenyl Dichloroethylene] results in increased positive regulation of organ growth, in Adrenal Glands (PMID 32518293)
- [diethyl phthalate co-treated with Diethylhexyl Phthalate co-treated with Dibutyl Phthalate co-treated with diisononyl phthalate co-treated with diisobutyl phthalate co-treated with butylbenzyl phthalate] inhibits the reaction [[CGA protein results in increased positive regulation of prostaglandin secretion] which results in increased secretion of Dinoprost], in Ovarian Follicle (PMID 33316053)
- [diethyl phthalate co-treated with Diethylhexyl Phthalate co-treated with Dibutyl Phthalate co-treated with diisononyl phthalate co-treated with diisobutyl phthalate co-treated with butylbenzyl phthalate] inhibits the reaction [[CGA protein results in increased positive regulation of prostaglandin secretion] which results in increased secretion of Dinoprostone], in Ovarian Follicle (PMID 33316053)
- [bisphenol A co-treated with Diethylhexyl Phthalate co-treated with Dibutyl Phthalate co-treated with butylbenzyl phthalate co-treated with diethyl phthalate co-treated with di-n-octyl phthalate co-treated with diisodecyl phthalate co-treated with diisononyl phthalate] results in increased positive regulation of response to oxidative stress, in Liver (PMID 35739755)
- [bisphenol A co-treated with Diethylhexyl Phthalate co-treated with diethyl phthalate co-treated with diisononyl phthalate co-treated with di-n-octyl phthalate co-treated with Dibutyl Phthalate co-treated with butylbenzyl phthalate co-treated with diisodecyl phthalate] results in increased positive regulation of testosterone secretion, in Blood, Serum (PMID 37364641)
- [Diethylhexyl Phthalate co-treated with diethyl phthalate co-treated with Dibutyl Phthalate co-treated with butylbenzyl phthalate co-treated with diisononyl phthalate co-treated with diisobutyl phthalate] affects progesterone metabolic process, in Serum (PMID 34597818)
- [[Diethylhexyl Phthalate co-treated with diethyl phthalate co-treated with Dibutyl Phthalate co-treated with butylbenzyl phthalate co-treated with diisononyl phthalate co-treated with diisobutyl phthalate] affects progesterone metabolic process] which results in decreased abundance of Progesterone, in Serum (PMID 34597818)
- [diethyl phthalate co-treated with Diethylhexyl Phthalate co-treated with Dibutyl Phthalate co-treated with diisononyl phthalate co-treated with diisobutyl phthalate co-treated with butylbenzyl phthalate] affects the reaction [[CGA protein affects progesterone secretion] which affects the secretion of Progesterone], in Ovarian Follicle (PMID 33316053)
- [Diethylhexyl Phthalate co-treated with Dibutyl Phthalate co-treated with diethyl phthalate co-treated with diisobutyl phthalate co-treated with butylbenzyl phthalate co-treated with diisononyl phthalate] results in decreased prostate gland development, in Prostate (PMID 30802670)
- diethyl phthalate affects reactive oxygen species metabolic process, in Hepatocytes (PMID 32129097)
- diethyl phthalate affects reactive oxygen species metabolic process, in Adipocytes (PMID 32129097)
- [diethyl phthalate affects reactive oxygen species metabolic process] which results in increased abundance of Reactive Oxygen Species, in Hepatocytes, Intracellular Space (PMID 32129097)
- [diethyl phthalate affects reactive oxygen species metabolic process] which results in increased abundance of Reactive Oxygen Species, in Adipocytes, Intracellular Space (PMID 32129097)
- [diethyl phthalate co-treated with Dibutyl Phthalate co-treated with diisobutyl phthalate co-treated with Diethylhexyl Phthalate co-treated with butylbenzyl phthalate co-treated with diisononyl phthalate] affects regulation of adipose tissue development, in Adipose Tissue, White (PMID 37021957)
- [diethyl phthalate co-treated with Dibutyl Phthalate co-treated with diisobutyl phthalate co-treated with Diethylhexyl Phthalate co-treated with butylbenzyl phthalate co-treated with diisononyl phthalate] affects regulation of adipose tissue development, in Adipose Tissue, Brown (PMID 37021957)
- [diethyl phthalate co-treated with Dibutyl Phthalate co-treated with diisobutyl phthalate co-treated with Diethylhexyl Phthalate co-treated with butylbenzyl phthalate co-treated with diisononyl phthalate] affects regulation of cell diameter, in Adipose Tissue, Brown, Adipocytes (PMID 37021957)
- [diethyl phthalate co-treated with Diethylhexyl Phthalate co-treated with Dibutyl Phthalate co-treated with diisobutyl phthalate co-treated with diisononyl phthalate co-treated with butylbenzyl phthalate] affects regulation of cytokine production involved in inflammatory response, in Ovary, Serum (PMID 38954831)
- [bisphenol A co-treated with Diethylhexyl Phthalate co-treated with Dibutyl Phthalate co-treated with butylbenzyl phthalate co-treated with diethyl phthalate co-treated with di-n-octyl phthalate co-treated with diisodecyl phthalate co-treated with diisononyl phthalate] affects regulation of glucose metabolic process, in Blood, Serum (PMID 35739755)
- [bisphenol A co-treated with Diethylhexyl Phthalate co-treated with diethyl phthalate co-treated with diisononyl phthalate co-treated with di-n-octyl phthalate co-treated with Dibutyl Phthalate co-treated with butylbenzyl phthalate co-treated with diisodecyl phthalate] affects regulation of glucose metabolic process, in Blood, Serum (PMID 37364641)
- [Diethylhexyl Phthalate co-treated with Dibutyl Phthalate co-treated with diethyl phthalate co-treated with diisobutyl phthalate co-treated with butylbenzyl phthalate co-treated with diisononyl phthalate] results in decreased seminal vesicle development, in Seminal Vesicles (PMID 30802670)
- [bisphenol A co-treated with Diethylhexyl Phthalate co-treated with diethyl phthalate co-treated with diisononyl phthalate co-treated with di-n-octyl phthalate co-treated with Dibutyl Phthalate co-treated with butylbenzyl phthalate co-treated with diisodecyl phthalate] affects seminiferous tubule development, in Testis, Seminiferous Tubules (PMID 37364641)
- [Diethylhexyl Phthalate co-treated with Dibutyl Phthalate co-treated with diethyl phthalate co-treated with diisobutyl phthalate co-treated with butylbenzyl phthalate co-treated with diisononyl phthalate] results in decreased seminiferous tubule development, in Seminiferous Tubules (PMID 30802670)
- [diethyl phthalate co-treated with Dibutyl Phthalate co-treated with butylbenzyl phthalate co-treated with diisodecyl phthalate co-treated with bis(2-propylheptyl)phthalate co-treated with bisphenol A co-treated with 3,5,6-trichloro-2-pyridinol co-treated with 3-phenoxybenzoic acid co-treated with Dichlorodiphenyl Dichloroethylene] results in decreased social behavior (PMID 32518293)
- [Diethylhexyl Phthalate co-treated with Dibutyl Phthalate co-treated with diethyl phthalate co-treated with diisobutyl phthalate co-treated with butylbenzyl phthalate co-treated with diisononyl phthalate] results in decreased spermatid development, in Spermatids (PMID 30802670)
- [bisphenol A co-treated with Diethylhexyl Phthalate co-treated with diethyl phthalate co-treated with diisononyl phthalate co-treated with di-n-octyl phthalate co-treated with Dibutyl Phthalate co-treated with butylbenzyl phthalate co-treated with diisodecyl phthalate] results in decreased spermatogenesis, in Testis, Spermatozoa (PMID 37364641)
- [Diethylhexyl Phthalate co-treated with Dibutyl Phthalate co-treated with diethyl phthalate co-treated with diisobutyl phthalate co-treated with butylbenzyl phthalate co-treated with diisononyl phthalate] results in decreased spermatogenesis, in Testis (PMID 30802670)
- [Diethylhexyl Phthalate co-treated with diisononyl phthalate co-treated with diisobutyl phthalate co-treated with Dibutyl Phthalate co-treated with diethyl phthalate co-treated with butylbenzyl phthalate] results in increased sperm capacitation, in Epididymis, Spermatozoa (PMID 33711355)
- [Diethylhexyl Phthalate co-treated with Dibutyl Phthalate co-treated with diethyl phthalate co-treated with diisobutyl phthalate co-treated with butylbenzyl phthalate co-treated with diisononyl phthalate] results in decreased sperm motility, in Epididymis (PMID 30802670)
- [Diethylhexyl Phthalate co-treated with diisononyl phthalate co-treated with diisobutyl phthalate co-treated with Dibutyl Phthalate co-treated with diethyl phthalate co-treated with butylbenzyl phthalate] results in decreased sperm motility, in Epididymis, Spermatozoa (PMID 33711355)
- [diethyl phthalate co-treated with Dibutyl Phthalate co-treated with butylbenzyl phthalate co-treated with diisodecyl phthalate co-treated with bis(2-propylheptyl)phthalate co-treated with bisphenol A co-treated with 3,5,6-trichloro-2-pyridinol co-treated with 3-phenoxybenzoic acid co-treated with Dichlorodiphenyl Dichloroethylene] affects swimming behavior (PMID 32518293)
- [Diethylhexyl Phthalate co-treated with diethyl phthalate co-treated with Dibutyl Phthalate co-treated with butylbenzyl phthalate co-treated with diisononyl phthalate co-treated with diisobutyl phthalate] affects testosterone biosynthetic process, in Serum (PMID 34597818)
- [[Diethylhexyl Phthalate co-treated with diethyl phthalate co-treated with Dibutyl Phthalate co-treated with butylbenzyl phthalate co-treated with diisononyl phthalate co-treated with diisobutyl phthalate] affects testosterone biosynthetic process] which results in decreased abundance of Testosterone, in Serum (PMID 34597818)
- [Diethylhexyl Phthalate co-treated with Dibutyl Phthalate co-treated with diethyl phthalate co-treated with diisobutyl phthalate co-treated with butylbenzyl phthalate co-treated with diisononyl phthalate] results in decreased testosterone secretion, in Serum (PMID 30802670)
- [diethyl phthalate co-treated with Diethylhexyl Phthalate co-treated with Dibutyl Phthalate co-treated with diisononyl phthalate co-treated with diisobutyl phthalate co-treated with butylbenzyl phthalate] results in decreased testosterone secretion, in Ovarian Follicle (PMID 28013214)
- [bisphenol A co-treated with Diethylhexyl Phthalate co-treated with Dibutyl Phthalate co-treated with butylbenzyl phthalate co-treated with diethyl phthalate co-treated with di-n-octyl phthalate co-treated with diisodecyl phthalate co-treated with diisononyl phthalate] results in decreased triglyceride homeostasis, in Liver (PMID 35739755)
